vclb (ZFIN:ZDB-GENE-131017-1)
GO-CAM causal activity model. Organism: Danio rerio.

Annotated activities:
- vclb acts causally upstream of or within coronary vasculature morphogenesis [mutant phenotype: PMID 27578788]
- vclb acts causally upstream of or within heart development [mutant phenotype: PMID 27578788]
Other statements:
- vclb (located in adherens junction) [direct assay: PMID 28767718]